Biosynthesis and regeneration of tetrahydrobiopterin and catabolism of phenylalanine
Homo sapiens pathway, WikiPathways WP4156
Classified as: Segawa syndrome pathway; phenylketonuria; aromatic L-amino acid decarboxylase deficiency; phenylketonuria pathway; BH4-deficient hyperphenylalaninemia A; dopa responsive dystonia pathway; dystonia 5; BH4-deficient hyperphenylalaninemia B; megaloblastic anemia; phenylalanine degradation pathway; tetrahydrobiopterin metabolic pathway; sepiapterin reductase deficiency

This pathway shows disorders related to phenylalanine and tetrahydrobiopterin (BH4) metabolism. Disorders resulting from an enzyme defect are highlighted in pink. Pathological metabolites used as specific markers are highlighted in purple. BH4 is a natural cofactor for PAH, tyrosine-3-hydroxylase, tryptophan-5-hydroxylase and nitric oxide synthase (NOS), where the latter two are key enzymes in the biosynthesis of the neurotransmitters dopamine and serotonin. 

This pathway was inspired by Edition 5, Chapter 20 of the book of Blau (ISBN 9783030677268) (Ed.4 Chapter 1).

Steps of the pathway (the order is not curated; it follows the arrows of the diagram):
1. GTP is converted to NH2TP (catalysed by GTPCH (GCH1); linked disease: GTP cyclohydrolase deficiency, Dopa-responsive dystonia; Rhea 17474; PMID 30372766, 21550412)
2. NH2TP is converted to Neopterin
3. NH2TP is converted to PTP (catalysed by PTPS (PTS); linked disease: 6-pyruvoyl-tetrahydropterin synthase deficiency; Rhea 22049; PMID 30372766, 21550412)
4. PTP is converted to oxo-PH4 (catalysed by SR (SPR), CR; linked disease: sepiapterin reductase deficiency; PMID 21550412)
5. PTP + NADPH is converted to oxo-PH4 (catalysed by AR, CR; dashed line; Alternative PW)
6. oxo-PH4 <=> sepiapterin (non-enzymatic, twodirectional [PMID:19130291]; PMID 19130291, 21550412)
7. oxo-PH4 is converted to BH4 (catalysed by AR; dashed line; Alternative PW)
8. oxo-PH4 is converted to BH4 (catalysed by SR (SPR); linked disease: sepiapterin reductase deficiency)
9. sepiapterin is converted to 7,8-BH2 (catalysed by SR (SPR), CR; linked disease: sepiapterin reductase deficiency; PMID 21550412)
10. 7,8-BH2 is converted to BH4 (catalysed by DHFR; linked disease: dihydrofolate reductase deficiency; PMID 21550412)
11. BH4 + O₂ is converted to HO-BH4 (catalysed by PAH; linked disease: phenylalanine-4-hydroxylase deficiency, DNAJC12 deficiency; PMID 21550412)
12. HO-BH4 is converted to q-BH2 (catalysed by PCD; linked disease: pterin-4a-carbinolamine dehydratase deficiency; Rhea 11920; PMID 30372766, 21550412)
13. HO-BH4 is converted to Primapterin
14. q-BH2 is converted to BH4 + [Neurotransmitters (dopamine/serotonin)] (catalysed by DHPR (QDPR); linked disease: dihydropteridine reductase deficiency; PMID 30372766, 21550412)
15. q-BH2 is converted to Biopterin
16. DNAJC12 leads to DNAJC12 deficiency (dashed line)
17. DNAJC12 modifies PAH (PMID 30667134)
18. Phe is converted to Phenyl-alanine [liver]
19. Phe + O₂ is converted to tyr (catalysed by PAH; linked disease: phenylalanine-4-hydroxylase deficiency, DNAJC12 deficiency)
20. Phenyl-alanine [liver] is converted to tyr (catalysed by PAH [liver]; PMID 30372766)
21. tyr + O₂ is converted to L-DOPA (catalysed by TH; linked disease: tyrosine hydroxylase deficiency, DNAJC12 deficiency)
22. L-DOPA is converted to 3-OMD (catalysed by SAM:COMT complex; PMID 19130291)
23. L-DOPA is converted to Dopamine (catalysed by AADC; linked disease: aromatic l-amino acid decarboxylase deficiency)
24. Dopamine is converted to HVA (catalysed by MAO, MAOA, MAOB, SAM:COMT complex; dashed line; PMID 19130291, 10407772, 34244591)
25. Dopamine is converted to norepinephrine (catalysed by DBH; PMID 14984687, 10407772)
26. norepinephrine is converted to MHPG (catalysed by MAO, SAM:COMT complex; PMID 14984687, 10407772)
27. norepinephrine is converted to Epinephrine (catalysed by PNMT; PMID 14984687)
28. Epinephrine is converted to VMA (catalysed by MAO; PMID 14984687)
29. DNAJC12 modifies TH (PMID 30667134)
30. DNAJC12 modifies TPH (PMID 30667134)
31. Trp + O₂ is converted to 5-OH-Trp (catalysed by TPH; linked disease: DNAJC12 deficiency; Rhea 16709)
32. 5-OH-Trp is converted to Serotonin (catalysed by AADC; linked disease: aromatic l-amino acid decarboxylase deficiency)
33. Serotonin is converted to N-acetylserotonin (catalysed by SNA (AANAT); PMID 10407772)
34. Serotonin is converted to 5HIAA (catalysed by MAO, MAOA; dashed line; PMID 19130291, 10407772)
35. N-acetylserotonin is converted to melatonin (catalysed by ASMT; PMID 10407772)

Gene products (15): QDPR, DHFR, AANAT, DBH, GCH1, SPR, PNMT, PAH, PTS, TH, MAOA, COMT, ASMT, DNAJC12, MAOB

Small molecules: 3-OMD (CHEBI:82913), Primapterin (Wikidata Q26261687), q-BH2 (CHEBI:43120), BH4 (CHEBI:30436), PTP (CHEBI:136564), SAM (CHEBI:15414), Phe (CHEBI:17295), norepinephrine (CHEBI:33569), Serotonin (CHEBI:28790), HO-BH4 (CHEBI:15642), 5-OH-Trp (CHEBI:58266), Dopamine (Wikidata Q170304), HVA (Wikidata Q903566), sepiapterin (Wikidata Q2271580), N-acetylserotonin (CHEBI:17697), Biopterin (Wikidata Q41793745), L-DOPA (Wikidata Q300989), NH2TP (CHEBI:58462), GTP (CHEBI:37565), 5HIAA (HMDB0000763), oxo-PH4 (PubChem-compound 135398702), Phenyl-alanine (Wikidata Q170545), Neopterin (Wikidata Q908292), Trp (Wikidata Q181003), 7,8-BH2 (Wikidata Q5276421), NADPH (Wikidata Q26841327), tyr (Wikidata Q188017), O₂ (CHEBI:15379), MHPG (CHEBI:1576), Epinephrine (HMDB00068), VMA (CHEBI:20106), melatonin (CHEBI:16796)

Linked pathways: Neurotransmitters (dopamine/serotonin)
Diagram labels: Legend; Disease; Metabolite; Biomarker; Protein; Pathway; Non-enzymatic; Conversion; Liver; Stimulation; Catalysis; Connection to disease; DNAJC12 is a co-chaperone of PAH; DNAJC12 interacts with PAH, TH, and the TPHs
Notes on components:
- DHPR (QDPR): dihydropteridine reductase
- 3-OMD: AKA 3-ortho-methyldopa (3-OMD)
- DHFR: dihydrofolate reductase
- SNA (AANAT): AKA serotonin N-acetylase; "Aralkylamine N-acetyltransferase (AANAT) (EC 2.3.1.87), also known as arylalkylamine N-acetyltransferase or serotonin N-acetyltransferase (SNAT); an enzyme that is involved in the day/night rhythmic production of melatonin, by modification of serotonin. " Source: https://en.wikipedia.org/wiki/Aralkylamine_N-acetyltransferase]
- q-BH2: Dihydrobiopterin
- BH4: AKA tetrahydropterin, 5,6,7,8-tetrahydrobiopterin
- DBH: AKA dopamine β-hydroxylase
- PTP: 6-pyruvoyl tetrahydropterin, 6PPH4
- GTPCH (GCH1): aka GTP cyclohydrolase I
- SR (SPR): sepiapterin reductase, gene SPR
- SAM: Necessary cofactor for enzymatic reaction (lead by enzyme catechol-O-methyltransferase) is s-adenosyl methionine (SAM).
- PNMT: AKA phenylethanolamine-N-methyltransferase
- CR: AKA carbonyl reductase
- HO-BH4: AKA pterin-4a-carbinolamine
- PAH: AKA phenylalanine hydroxylase
- PTPS (PTS): AKA 6-pyruvoyl-tetrahydropterin synthase
- HVA: homovanillic acid
- NH2TP: aka 7,8-dihydroneopterin 3'-triphosphate, dihydroneopterin triphosphate, dihydroneopterin-PPP
- TH: tyrosine hydroxylase
- MAO: AKA monoamine oxidase
- 5HIAA: 5-hydroxyindoleacetic acid
- oxo-PH4: AKA 6-lactoyltetrahydropterin (1′-oxoTHP) [PMID:1913029].
- AR: AKA aldose reductase
- MAOA: "Serotonin, melatonin, norepinephrine, and epinephrine are mainly broken down by MAO-A." Source: https://en.wikipedia.org/wiki/Monoamine_oxidase
- TPH: tryptophan hydroxylase
- PCD: AKA pterin-4a-carbinolamine dehydratase
- 7,8-BH2: 7,8-dihydrobiopterin
- CR: carbonyl reductase, Wikidata:Q1145916
- PAH: phenylalanine-4-hydroxylase
- ASMT: AKA hydroxyindole O-methyltransferase, HIOMT (deprecated alias), N-Acetylserotonin O-methyltransferase, also known as ASMT
- DNAJC12: co-chaperone of PAH
- SR (SPR): sepiapterin reductase
- DNAJC12: "DNAJC12 interacts with PAH, TH, and the TPHs, which indicates that DNAJC12 is a specific co-­chaperone for the aromatic amino acid hydroxylases that contributes to the maintenance of their intracellular stability"
- AADC: aromatic l-amino acid decarboxylase; Wikidata: Q421186
- MAOB: "MAO-A and MAO-B were believed to metabolize dopamine, tyramine, and tryptamine; however, recent evidence suggests MAO-B may not be responsible for a significant amount of dopamine degradation." Source: https://en.wikipedia.org/wiki/Monoamine_oxidase
- MHPG: AKA 3-methoxy-4-hydroxyphenylglycol
- VMA: AKA Vanillylmandelic acid
Literature for components:
- BH4: PMID 30372766, 21550412
- CR: PMID 19130291
- oxo-PH4: PMID 19130291
- AR: PMID 19130291
References:
- Blau, Nenad et al. (2014) Physician's Guidee to the Diagnosis, Treatment, and Follow-Up of Inherited Metabolic Diseases' . ISBN 9783642403361
- K Hyland (1999) Neurochemistry and defects of biogenic amine neurotransmitter metabolism J Inherit Metab Dis .. PMID 10407772
- Kunwar Jung-Kc et al. (2019) henylalanine hydroxylase variants interact with the co-­ chaperone DNAJC12. Hum Mutat.. PMID 30667134
- Phillip L Pearl et al. (2004) Pediatric neurotransmitter diseases Curr Neurol Neurosci Rep.. PMID 14984687
- K Kusmierska et al. (2009) Sepiapterin reductase deficiency in a 2-year-old girl with incomplete response to treatment during short-term follow-up J Inherit Metab Dis .. PMID 19130291
- Yair Anikster et al. (2017) Biallelic mutations in DNAJC12 cause hyperphenylal- aninemia, dystonia, and intellectual disability Am J Hum Genet.. PMID 28132689
- Heiko Brennenstuhl et al. (2019) Inherited Disorders of Neurotransmitters: Classification and Practical Approaches for Diagnosis and Treatment Neuropediatrics .. PMID 30372766
- Mark J Crabtree et al. (2011) Synthesis and recycling of tetrahydrobiopterin in endothelial function and vascular disease Nitric Oxide .. PMID 21550412
- Hyun-U Cho et al. (2021) Redefining differential roles of MAO-A in dopamine degradation and MAO-B in tonic GABA synthesis Exp Mol Med .. PMID 34244591